Organism: Campylobacter fetus subsp. fetus (strain 82-40)

Sub-pathway: 5-aminolevulinate from L-glutamyl-tRNA(Glu)
Step 1 of 2: Glutamyl-tRNA reductase, gene hemA (CFF8240_0688), UniProt A0RNT0, EC 1.2.1.70
  (S)-4-amino-5-oxopentanoate + tRNA(Glu) + NADP(+) = L-glutamyl-tRNA(Glu) + NADPH + H(+) [RHEA:12344]
  Evidence for the pathway: by sequence model
Step 2 of 2: Glutamate-1-semialdehyde 2,1-aminomutase, gene hemL (CFF8240_1176), UniProt A0RQ51, EC 5.4.3.8
  (S)-4-amino-5-oxopentanoate = 5-aminolevulinate [RHEA:14265]
  Cofactors: pyridoxal 5'-phosphate
  Location: Cytoplasm
  Evidence for the pathway: by sequence model

Sub-pathway: coproporphyrinogen-III from 5-aminolevulinate
Step 2 of 4: Porphobilinogen deaminase, gene hemC (CFF8240_0691), UniProt A0RNT3, EC 2.5.1.61
  4 porphobilinogen + H2O = hydroxymethylbilane + 4 NH4(+) [RHEA:13185]
  Cofactors: dipyrromethane
  Evidence for the pathway: by sequence model
Step 4 of 4: Uroporphyrinogen decarboxylase, gene hemE (CFF8240_1456), UniProt A0RQV9, EC 4.1.1.37
  uroporphyrinogen III + 4 H(+) = coproporphyrinogen III + 4 CO2 [RHEA:19865]
  Location: Cytoplasm
  Evidence for the pathway: by sequence model

Pathway: protoporphyrin-IX biosynthesis (porphyrin-containing compound metabolism) in Campylobacter fetus subsp. fetus (strain 82-40).
